MNXR196431: (1R,6R)-1,4,5,5a,6,9-hexahydrophenazine-1,6-dicarboxylate:oxygen oxidoreductase

Reaction: (1R,6R)-1,4,5,5a,6,9-hexahydrophenazine-1,6-dicarboxylate + O2 = (1R,10aS)-1,4,10,10a-tetrahydrophenazine-1,6-dicarboxylate + H2O2
Mass and charge balanced.
Compounds:
- (1R,6R)-1,4,5,5a,6,9-hexahydrophenazine-1,6-dicarboxylate (MNXM1372572; chebi:131971), C14H12N2O4, charge -2, SMILES O=C([O-])[C@@H]1C=CCC2=C1N=C1CC=C[C@@H](C(=O)[O-])[C@@H]1N2
- O2 (MNXM735438; chebi:15379), O2, charge 0, SMILES O=O
- (1R,10aS)-1,4,10,10a-tetrahydrophenazine-1,6-dicarboxylate (MNXM162445; chebi:131973), C14H10N2O4, charge -2, SMILES O=C([O-])C1=CC=CC2=C1N=C1CC=C[C@@H](C(=O)[O-])[C@@H]1N2
- H2O2 (MNXM732620; chebi:16240), H2O2, charge 0, SMILES [H]OO[H]
EC numbers: 1.10.3.16 (dihydrophenazinedicarboxylate synthase)

The same reaction in each source database:
- KEGG R11489 ((1R,6R)-1,4,5,5a,6,9-hexahydrophenazine-1,6-dicarboxylate:oxygen oxidoreductase): (1R,6R)-1,4,5,5a,6,9-Hexahydrophenazine-1,6-dicarboxylate + Oxygen <=> (1R,10aS)-1,4,10,10a-Tetrahydrophenazine-1,6-dicarboxylate + Hydrogen peroxide
- MetaCyc RXN-12021: (1R,6R)-1,4,5,5a,6,9-hexahydrophenazine-1,6-dicarboxylate + dioxygen => (1R,10aS)-1,4,10,10a-tetrahydrophenazine-1,6-dicarboxylate + hydrogen peroxide
- Rhea 49888: (1R,6R)-1,4,5,5a,6,9-hexahydrophenazine-1,6-dicarboxylate + O2 = (1R,10aS)-1,4,10,10a-tetrahydrophenazine-1,6-dicarboxylate + H2O2
